MNXR143357: Free Fatty Acid composition for SA

Reaction: 101 hexadecanoate (MNXM108) + 327 Fatty acid (Anteiso-C15:0) (MNXM163380) + 181 Fatty acid (Anteiso-C17:0) (MNXM163381) + 193 Fatty acid (Iso-C15:0) (MNXM163382) + 47 Fatty acid (iso-C16:0) (MNXM163383) + 77 Fatty acid (Iso-C17:0) (MNXM163384) = 10 SA Free Fatty Acids (MNXM92650)
Not balanced or not checked.
Compounds:
- hexadecanoate (MNXM108; chebi:7896), C16H31O2, charge -1, SMILES CCCCCCCCCCCCCCCC(=O)[O-]
- Fatty acid (Anteiso-C15:0) (MNXM163380; biggM:fa4)
- Fatty acid (Anteiso-C17:0) (MNXM163381; biggM:fa12)
- Fatty acid (Iso-C15:0) (MNXM163382; biggM:fa3)
- Fatty acid (iso-C16:0) (MNXM163383; biggM:fa6)
- Fatty acid (Iso-C17:0) (MNXM163384; biggM:fa11)
- SA Free Fatty Acids (MNXM92650; biggM:SA_FREE_FA)

The same reaction in each source database:
- BiGG SA_free_FA (Free Fatty Acid composition for SA): SA Free Fatty Acids = 10.1 Hexadecanoate (n-C16:0) + 7.7 Fatty acid (Iso-C17:0) + 18.1 Fatty acid (Anteiso-C17:0) + 19.3 Fatty acid (Iso-C15:0) + 32.7 Fatty acid (Anteiso-C15:0) + 4.7 Fatty acid (iso-C16:0)
